Class: protein

Members:
- repulsive guidance molecule BMP co-receptor a: RGMA (repulsive guidance molecule BMP co-receptor a)

Target family: Repulsive guidance molecules